Possible Homo sapiens genes, matched automatically to the figure's text: EGF, HBEGF, SRC, EGFR

Caption: (A) E2 interacts with ERα locali zed at the neuronal (plasma) membrane and activates group 1 and group 2 metabotropic glutamate receptor (mGluR1a, mGluR2/3) signaling. Activation of mGluR1a causes Gαq stimulation of phospholipase C (PLC) which leads to MAPK-induced CREB phosphorylation. Activation of mGluR2/3 causes Gαi/o inhibition of adenylyl cyclase (AC) and PKA which reduces the activity of L-type calcium channels and leads to attenuated CREB phosphorylation.(B) E2 acts via GPR30 to promote EGF-receptor transactivation. This happens through a Gβγ-subunit pathway that promotes intracellular tyrosine kinase (Src)-mediated metalloproteinase (MMP)-dependent cleavage of proheparin-binding EGF (proHB-EGF) and release of HB-EGF from the cell surface. EGF redeptor transactivation leads to Ras-dependent ERK1/2 activation and presumably CREB phosphorylation. E2 via GPR30 can also stimulate adenylyl cyclase (AC) activity, which leads to PKA-mediated suppression of EGF-induced ERK1/2 activity.(C) E2 activates a membrane-associated ER (mER) that is Gαq -coupled to activation of phospholipase C that catalyzes the hydrolysis of membrane-bound phosphatidylinositol 4,5-biphosphate (PIP2) to inositol 1,4,5 triphosphate (IP3) and diacylglycerol (DAG). Calcium is released from intracellular stores (endoplasmic reticulum) by IP3, and DAG activates protein kinase Cδ (PKCδ). Through phosphorylation, adenylyl cyclase (AC) activity is upregulated by PKCδ. The generation of cAMP activates PKA, which can rapidly uncouple GABAB and μ-opioid (μ) receptors from their effector system through phosphorylation of a downstream effector molecule (e.g., G protein-coupled, inwardly rectifying K+ (GIRK) channel). The mER-mediated modulation of kinase pathways reduces the capacity of neuromodulators such as GABA and β-endorphin (β-End) to inhibit POMC neuronal excitability. mER-mediated activation of PKA can lead to phosphorylation of cAMP-responsive element binding protein (pCREB), which can then alter gene transcription through its interaction with CREs on genes.
Paper: Membrane-initiated Estrogen Signaling in Hypothalamic Neurons. Martin J. Kelly, et al. Mol Cell Endocrinol. ;290(1-2):14-23. PMC2601664, F1
Pathway figure: Membrane-initiated Estrogen Signaling in Hypothalamic Neurons.
